Versatile functions of phospholipid remodeling in adipocyte’s signaling and metabolism
Emerging complexities of phospholipid metabolism in adipose tissue. Minju Kim, et al. Mol Cells. 2026 Apr;49(4). PMC12997323, F2

Versatile functions of phospholipid remodeling in adipocyte’s signaling and metabolism. (1) Lipid raft homeostasis. LPCAT3 deficiency results in expanded insulin receptor (IR)-rich raft domains and contracted nonraft domains as PUFA-PC decreases, thereby potentiating IR activation and insulin hypersensitivity. (2) Regulation of lipid droplet morphology and triglyceride storage capacity. LPCAT3 modulates the composition of phosphatidylethanolamine (PE), particularly arachidonoyl-PE, at the ER-lipid droplet (LD) interface, which is crucial for the formation and maturation of large lipid droplets. (3) Production of bioactive lipid mediator precursors. Arachidonic acid released by PLA2 is converted by cyclooxygenases (COXs), lipoxygenases (LOXs), and cytochrome P450s (CYPs) into diverse bioactive lipids, including prostaglandins, leukotrienes, and hydroxy-eicosatetraenoic acids (HETEs), which act as key signaling lipids. (4) Emergence of lysophospholipids (LysoPLs) with lipokine potential. PLA2 produces LysoPLs, including lysophosphatidylcholine (LysoPC), lysophosphatidylethanolamine (LysoPE), and lysophosphatidylserine (LysoPS), with diverse acyl chain compositions. The roles of these lysophospholipid species as lipokines are beginning to be appreciated. The best-understood example is lysophosphatidic acid (LPA), produced by autotaxin (ATX) from LysoPLs, which regulates preadipocyte proliferation and differentiation via G-protein-coupled receptor (GPCR) pathways

Possible Homo sapiens genes, matched automatically to the figure's text: LPCAT3, TG, LPA
